Doxorubicin (part 4 of 15)
Rattus norvegicus, Comparative Toxicogenomics Database, MeSH D004317

- Tretinoin inhibits the reaction [Doxorubicin results in increased expression of CD2AP protein] (PMID 16636307)
- SIRT6 protein inhibits the reaction [Doxorubicin results in decreased expression of CD36 mRNA] (PMID 38395252)
- Fungal Polysaccharides promotes the reaction [Doxorubicin results in decreased expression of CD40 mRNA] (PMID 27181935)
- Fungal Polysaccharides inhibits the reaction [Doxorubicin results in increased expression of CDC25A mRNA] (PMID 27181935)
- CDK2 protein results in decreased susceptibility to Doxorubicin (PMID 15124910)
- Doxorubicin promotes the reaction [CDK2 protein binds to FOXO1 protein modified form] (PMID 32075913)
- [Roscovitine results in decreased activity of CDK2 protein] inhibits the reaction [TAF1 protein results in decreased susceptibility to Doxorubicin] (PMID 15124910)
- TAF1 protein mutant form inhibits the reaction [Doxorubicin results in increased activity of CDK2 protein] (PMID 15124910)
- TAF1 protein promotes the reaction [Doxorubicin results in increased activity of CDK2 protein] (PMID 15124910)
- Proanthocyanidins inhibits the reaction [Doxorubicin results in decreased expression of CDK4 protein] (PMID 33484087)
- Fungal Polysaccharides inhibits the reaction [Doxorubicin results in increased expression of CDKN1A mRNA] (PMID 27181935)
- GW 6471 inhibits the reaction [SIRT6 protein inhibits the reaction [Doxorubicin results in increased expression of CDKN1A mRNA]] (PMID 38395252)
- SIRT6 protein inhibits the reaction [Doxorubicin results in increased expression of CDKN1A mRNA] (PMID 38395252)
- GW 6471 inhibits the reaction [SIRT6 protein inhibits the reaction [Doxorubicin results in increased expression of CDKN2A mRNA]] (PMID 38395252)
- Proanthocyanidins inhibits the reaction [Doxorubicin results in increased expression of CDKN2A protein] (PMID 33484087)
- Quercetin inhibits the reaction [Doxorubicin results in increased expression of CDKN2A protein] (PMID 24902966)
- Quercetin inhibits the reaction [Doxorubicin results in increased expression of CDKN2A protein alternative form] (PMID 24902966)
- SIRT6 protein inhibits the reaction [Doxorubicin results in increased expression of CDKN2A mRNA] (PMID 38395252)
- Fungal Polysaccharides inhibits the reaction [Doxorubicin results in decreased expression of CHEK2 mRNA] (PMID 27181935)
- celastrol inhibits the reaction [Doxorubicin results in increased phosphorylation of CHUK protein] (PMID 30588110)
- celastrol inhibits the reaction [Doxorubicin results in increased secretion of [CKM protein binds to CKB protein]] (PMID 30588110)
- Curcumin inhibits the reaction [Doxorubicin results in increased expression of [CKM protein binds to CKB protein]] (PMID 29315967)
- Doxorubicin results in increased expression of [CKM protein binds to CKB protein] (PMID 29315967, 33484087)
- Doxorubicin results in increased secretion of [CKM protein binds to CKB protein] (PMID 30588110)
- Proanthocyanidins inhibits the reaction [Doxorubicin results in increased expression of [CKM protein binds to CKB protein]] (PMID 33484087)
- geraniol inhibits the reaction [Doxorubicin results in increased activity of CKM protein] (PMID 34343525)
- vinpocetine inhibits the reaction [Doxorubicin results in increased expression of CKM protein] (PMID 36270296)
- crocin inhibits the reaction [Doxorubicin results in increased expression of CKMB protein] (PMID 26807765)
- caryophyllene inhibits the reaction [Doxorubicin results in decreased expression of CNR2 protein] (PMID 30836069)
- iodopravadoline inhibits the reaction [caryophyllene inhibits the reaction [Doxorubicin results in decreased expression of CNR2 protein]] (PMID 30836069)
- celastrol inhibits the reaction [Doxorubicin results in increased expression of COL1A1 mRNA] (PMID 30588110)
- coenzyme Q10 inhibits the reaction [Doxorubicin results in increased expression of COL1A1 protein] (PMID 27087047)
- SRT1720 inhibits the reaction [Doxorubicin results in increased expression of COL1A1 protein] (PMID 37030624)
- Doxorubicin results in increased expression of and results in increased secretion of COL4A1 protein (PMID 19558898)
- Glycyrrhizic Acid inhibits the reaction [Doxorubicin results in increased expression of and results in increased secretion of COL4A1 protein] (PMID 19558898)
- Glycyrrhizic Acid inhibits the reaction [Doxorubicin results in increased expression of COL4A1 protein] (PMID 19558898)
- mitoquinone inhibits the reaction [Doxorubicin results in decreased expression of COX2 protein] (PMID 19217856)
- mitoquinone inhibits the reaction [Doxorubicin results in decreased expression of COX5A protein] (PMID 19217856)
- SIRT6 protein inhibits the reaction [Doxorubicin results in decreased expression of CPT1A mRNA] (PMID 38395252)
- CSF3 protein inhibits the reaction [Doxorubicin results in increased expression of FAS protein] (PMID 16761189)
- CSF3 protein results in decreased susceptibility to Doxorubicin (PMID 16761189)
- Nicorandil inhibits the reaction [Doxorubicin results in increased expression of CST protein] (PMID 31376360)
- anethole inhibits the reaction [Doxorubicin results in increased expression of CST3 protein] (PMID 39029857)
- Phosphocreatine promotes the reaction [Doxorubicin results in decreased expression of CTGF mRNA] (PMID 37597758)
- Caffeine inhibits the reaction [Doxorubicin results in decreased expression of CTNNB1 protein] (PMID 30377735)
- Heparin promotes the reaction [Doxorubicin results in decreased expression of CTNNB1 protein] (PMID 30377735)
- Lithium Chloride inhibits the reaction [Doxorubicin results in decreased expression of CTNNB1 protein] (PMID 30377735)
- Lithium Chloride inhibits the reaction [Heparin promotes the reaction [Doxorubicin results in decreased expression of CTNNB1 protein]] (PMID 30377735)
- SFRP1 protein affects the reaction [Doxorubicin results in decreased expression of CTNNB1 protein] (PMID 30377735)
- Phosphocreatine promotes the reaction [Doxorubicin results in decreased expression of CTNND1 mRNA] (PMID 37597758)
- 4,6-dimorpholino-N-(4-nitrophenyl)-1,3,5-triazin-2-amine inhibits the reaction [dehydroandrographolide inhibits the reaction [Doxorubicin results in decreased activity of CTSB protein]] (PMID 38964637)
- dehydroandrographolide inhibits the reaction [Doxorubicin results in decreased activity of CTSB protein] (PMID 38964637)
- dehydroandrographolide inhibits the reaction [Doxorubicin results in decreased expression of CTSB mRNA] (PMID 38964637)
- TFEB protein affects the reaction [dehydroandrographolide inhibits the reaction [Doxorubicin results in decreased activity of CTSB protein]] (PMID 38964637)
- Thioctic Acid inhibits the reaction [Doxorubicin results in decreased activity of CTSD protein] (PMID 12841641)
- Fungal Polysaccharides inhibits the reaction [Doxorubicin results in increased expression of CXCL10 mRNA] (PMID 27181935)
- Fungal Polysaccharides inhibits the reaction [Doxorubicin results in increased expression of CXCR1 mRNA] (PMID 27181935)
- Fungal Polysaccharides inhibits the reaction [Doxorubicin results in increased expression of CXCR4 mRNA] (PMID 27181935)
- diallyl trisulfide inhibits the reaction [Doxorubicin results in increased expression of CYBA protein] (PMID 29087013)
- Acetylcysteine inhibits the reaction [Doxorubicin results in increased expression of CYBB protein] (PMID 29087013)
- corosolic acid inhibits the reaction [Doxorubicin results in increased expression of CYBB protein] (PMID 34296331)
- diallyl trisulfide inhibits the reaction [Doxorubicin results in increased expression of CYBB protein] (PMID 29087013)
- necrostatin-1 inhibits the reaction [Doxorubicin results in increased expression of CYBB mRNA] (PMID 35137609)
- PRKAA2 protein promotes the reaction [corosolic acid inhibits the reaction [Doxorubicin results in increased expression of CYBB protein]] (PMID 34296331)
- Everolimus inhibits the reaction [Doxorubicin results in increased expression of CYCS protein] (PMID 37739323)
- Phosphocreatine inhibits the reaction [Doxorubicin affects the localization of CYCS protein] (PMID 39043266)
- pifithrin inhibits the reaction [Doxorubicin affects the localization of CYCS protein] (PMID 16687611)
- Quercetin inhibits the reaction [Doxorubicin results in decreased expression of CYP19A1 mRNA] (PMID 32810592)
- Vitamin E inhibits the reaction [Doxorubicin results in decreased expression of CYP19A1 mRNA] (PMID 32810592)
- Doxorubicin inhibits the reaction [Tetrachlorodibenzodioxin results in increased activity of CYP1A1 protein] (PMID 18493746)
- Doxorubicin inhibits the reaction [Tetrachlorodibenzodioxin results in increased activity of CYP1A2 protein] (PMID 18493746)
- hesperetin inhibits the reaction [Doxorubicin results in decreased expression of DAZL mRNA] (PMID 34933056)
- Fungal Polysaccharides inhibits the reaction [Doxorubicin results in decreased expression of DCLRE1A mRNA] (PMID 27181935)
- 1-(2-(3-(4-methoxyphenyl)propoxy)-4-methoxyphenylethyl)-1H-imidazole inhibits the reaction [Doxorubicin results in increased expression of DDIT3 protein] (PMID 28495616)
- sacubitril and valsartan sodium hydrate drug combination inhibits the reaction [Doxorubicin results in increased expression of DDIT3 protein] (PMID 35152301)
- salvianolic acid B inhibits the reaction [Doxorubicin results in increased expression of DDIT3 protein] (PMID 28495616)
- thymoquinone inhibits the reaction [Doxorubicin results in increased expression of DDIT3 protein] (PMID 34392583)
- Quercetin inhibits the reaction [Doxorubicin results in increased expression of DES protein] (PMID 29474904)
- Acetylcysteine inhibits the reaction [Doxorubicin results in increased expression of DNM1L protein] (PMID 37499777)
- hesperetin inhibits the reaction [Doxorubicin results in increased expression of DNM1L mRNA] (PMID 34933056)
- hesperetin inhibits the reaction [Doxorubicin results in increased expression of DNM1L protein] (PMID 34933056)
- Melatonin inhibits the reaction [Doxorubicin results in increased expression of DNM1L protein] (PMID 29966675)
- MIR23A mRNA affects the reaction [Doxorubicin results in increased phosphorylation of DNM1L protein] (PMID 30831132)
- PPARGC1A protein affects the reaction [MIR23A mRNA affects the reaction [Doxorubicin results in increased phosphorylation of DNM1L protein]] (PMID 30831132)
- [Taurine binds to Zinc] inhibits the reaction [Doxorubicin results in decreased expression of DUSP1 mRNA] (PMID 26335259)
- 2-(2-amino-3-methoxyphenyl)-4H-1-benzopyran-4-one inhibits the reaction [Doxorubicin results in increased expression of EDN1 mRNA] (PMID 17974986)
- RTKI cpd inhibits the reaction [Doxorubicin results in increased expression of EDN1 mRNA] (PMID 17974986)
- Doxorubicin results in increased phosphorylation of and results in increased activity of EGFR protein (PMID 15843167)
- 2-(2-amino-3-methoxyphenyl)-4H-1-benzopyran-4-one inhibits the reaction [Doxorubicin results in increased expression of EGR1 mRNA] (PMID 10625299)
- Acetylcysteine inhibits the reaction [Doxorubicin results in increased expression of EGR1 mRNA] (PMID 10625299)
- sacubitril and valsartan sodium hydrate drug combination inhibits the reaction [Doxorubicin results in increased expression of EIF2AK3 protein] (PMID 35152301)
- sacubitril and valsartan sodium hydrate drug combination inhibits the reaction [Doxorubicin results in increased expression of EIF2S1 protein] (PMID 35152301)
- NRG1 protein inhibits the reaction [Doxorubicin results in decreased phosphorylation of EIF4EBP1 protein] (PMID 19801490)
- NRG1 protein inhibits the reaction [Doxorubicin results in decreased phosphorylation of EIF4G1 protein] (PMID 19801490)
- [1-(5-Isoquinolinesulfonyl)-2-Methylpiperazine co-treated with Doxorubicin] results in increased expression of EP300 protein (PMID 15767673)
- 4-(4-fluorophenyl)-2-(4-hydroxyphenyl)-5-(4-pyridyl)imidazole inhibits the reaction [Doxorubicin results in decreased expression of EP300 protein] (PMID 15767673)
- 4-(4-fluorophenyl)-2-(4-hydroxyphenyl)-5-(4-pyridyl)imidazole inhibits the reaction [Doxorubicin results in increased degradation of EP300 protein] (PMID 15767673)
- benzyloxycarbonylleucyl-leucyl-leucine aldehyde inhibits the reaction [Doxorubicin results in increased degradation of EP300 protein] (PMID 15767673)
- Doxorubicin results in increased phosphorylation of and results in increased degradation of EP300 protein (PMID 15767673)
- EP300 inhibits the reaction [Doxorubicin results in decreased expression of MEF2C mRNA] (PMID 11073966)
- SB 203580 inhibits the reaction [Doxorubicin results in decreased expression of EP300 protein] (PMID 15767673)
- EPO protein inhibits the reaction [Doxorubicin results in decreased abundance of Glutathione] (PMID 16405037)
- EPO protein inhibits the reaction [Doxorubicin results in decreased expression of KL mRNA] (PMID 20606417)
- EPO protein inhibits the reaction [Doxorubicin results in decreased expression of KL protein] (PMID 20606417)
- EPO protein inhibits the reaction [Doxorubicin results in decreased expression of TNNT2 protein] (PMID 17924179)
- EPO protein results in increased susceptibility to Doxorubicin (PMID 17924179)
- Doxorubicin promotes the reaction [HSP90AA1 protein binds to ERBB2 protein] (PMID 17308081)
- ERBB2 protein promotes the reaction [NRG1 protein inhibits the reaction [Doxorubicin results in decreased expression of TNNI3 protein]] (PMID 19801490)
- ERBB2 protein promotes the reaction [NRG1 protein inhibits the reaction [Doxorubicin results in decreased expression of TNNT2 protein]] (PMID 19801490)
- sacubitril and valsartan sodium hydrate drug combination inhibits the reaction [Doxorubicin results in increased expression of ERN1 protein] (PMID 35152301)
- Quercetin affects the reaction [Doxorubicin affects the expression of ESR1 mRNA] (PMID 32810592)
- Vitamin E affects the reaction [Doxorubicin affects the expression of ESR1 mRNA] (PMID 32810592)
- Fungal Polysaccharides inhibits the reaction [Doxorubicin results in decreased expression of EXO1 mRNA] (PMID 27181935)
- Carnitine inhibits the reaction [Doxorubicin results in decreased expression of FABP3 mRNA] (PMID 20470772)
- corilagin inhibits the reaction [Doxorubicin results in increased expression of FABP3 protein] (PMID 34369273)
- plumbagin inhibits the reaction [Doxorubicin results in increased expression of FABP3 protein] (PMID 32691977)
- coenzyme Q10 inhibits the reaction [Doxorubicin results in increased expression of FADD protein] (PMID 27087047)
- SIRT6 protein inhibits the reaction [Doxorubicin results in increased expression of FADD protein] (PMID 34713381)
- Fungal Polysaccharides inhibits the reaction [Doxorubicin results in decreased expression of FANCD2 mRNA] (PMID 27181935)
- benazepril inhibits the reaction [Doxorubicin results in increased expression of FAS protein] (PMID 15315341)
- benazepril promotes the reaction [Valsartan inhibits the reaction [Doxorubicin results in increased expression of FAS protein]] (PMID 15315341)
- Doxorubicin inhibits the reaction [SIRT6 protein binds to FAS promoter] (PMID 34713381)
- Doxorubicin promotes the reaction [TP53 protein binds to FAS promoter] (PMID 34713381)
- pifithrin inhibits the reaction [Doxorubicin results in increased expression of FAS protein] (PMID 16687611)
- SIRT6 protein inhibits the reaction [Doxorubicin promotes the reaction [TP53 protein binds to FAS promoter]] (PMID 34713381)
- SIRT6 protein inhibits the reaction [Doxorubicin results in increased expression of FAS mRNA] (PMID 34713381)
- SIRT6 protein inhibits the reaction [Doxorubicin results in increased expression of FAS protein] (PMID 34713381)
- Valsartan inhibits the reaction [Doxorubicin results in increased expression of FAS protein] (PMID 15315341)
- Valsartan promotes the reaction [benazepril inhibits the reaction [Doxorubicin results in increased expression of FAS protein]] (PMID 15315341)
- [diphenyleneiodonium co-treated with mitoquinol co-treated with mitoquinone] inhibits the reaction [Doxorubicin results in increased expression of FASL protein] (PMID 15799720)
- 1,2-bis(2-aminophenoxy)ethane N,N,N',N'-tetraacetic acid acetoxymethyl ester inhibits the reaction [Doxorubicin results in increased expression of FASLG mRNA] (PMID 15799720)
- 1,2-bis(2-aminophenoxy)ethane N,N,N',N'-tetraacetic acid acetoxymethyl ester inhibits the reaction [Doxorubicin results in increased expression of FASLG protein] (PMID 15799720)
- benazepril inhibits the reaction [Doxorubicin results in increased expression of FASLG protein] (PMID 15315341)
- benazepril promotes the reaction [Valsartan inhibits the reaction [Doxorubicin results in increased expression of FASLG protein]] (PMID 15315341)
- coenzyme Q10 inhibits the reaction [Doxorubicin results in increased expression of FASLG protein] (PMID 27087047)
- Cyclosporine inhibits the reaction [Doxorubicin results in increased expression of FASLG mRNA] (PMID 15799720)
- Cyclosporine inhibits the reaction [Doxorubicin results in increased expression of FASLG protein] (PMID 15799720)
- Doxorubicin inhibits the reaction [SIRT6 protein binds to FASLG promoter] (PMID 34713381)
- Doxorubicin promotes the reaction [TP53 protein binds to FASLG promoter] (PMID 34713381)
- Doxorubicin results in increased expression of and results in increased activity of FASLG protein (PMID 24593989)
- Fungal Polysaccharides inhibits the reaction [Doxorubicin results in increased expression of FASLG mRNA] (PMID 27181935)
- Propolis inhibits the reaction [Doxorubicin results in increased expression of and results in increased activity of FASLG protein] (PMID 24593989)
- SIRT6 protein inhibits the reaction [Doxorubicin promotes the reaction [TP53 protein binds to FASLG promoter]] (PMID 34713381)
- SIRT6 protein inhibits the reaction [Doxorubicin results in increased expression of FASLG mRNA] (PMID 34713381)
- SIRT6 protein inhibits the reaction [Doxorubicin results in increased expression of FASLG protein] (PMID 34713381)
- SIRT6 protein inhibits the reaction [Doxorubicin results in increased expression of FASLG protein modified form] (PMID 34713381)
- Valsartan inhibits the reaction [Doxorubicin results in increased expression of FASLG protein] (PMID 15315341)
- Valsartan promotes the reaction [benazepril inhibits the reaction [Doxorubicin results in increased expression of FASLG protein]] (PMID 15315341)
- 4-(4-fluorophenyl)-2-(4-hydroxyphenyl)-5-(4-pyridyl)imidazole inhibits the reaction [Doxorubicin results in increased expression of FBXO32 mRNA] (PMID 18346979)
- Acetylcysteine inhibits the reaction [Doxorubicin results in increased expression of FIS1 protein] (PMID 37499777)
- Melatonin inhibits the reaction [Doxorubicin results in increased expression of FIS1 protein] (PMID 29966675)
- benazepril inhibits the reaction [Doxorubicin results in increased expression of FN1 protein] (PMID 10515446)
- celastrol inhibits the reaction [Doxorubicin results in increased expression of FN1 mRNA] (PMID 30588110)
- Doxorubicin results in increased expression of and results in increased secretion of FN1 protein (PMID 19558898)
- Glycyrrhizic Acid inhibits the reaction [Doxorubicin results in increased expression of and results in increased secretion of FN1 protein] (PMID 19558898)
- paeonol inhibits the reaction [Doxorubicin results in increased expression of FN1 mRNA] (PMID 31307187)
- Sodium Bicarbonate inhibits the reaction [Doxorubicin results in increased expression of FN1 protein] (PMID 10430982)
- dorsomorphin inhibits the reaction [FNDC5 protein modified form inhibits the reaction [Doxorubicin results in decreased phosphorylation of NFE2L2 protein]] (PMID 37499777)
- dorsomorphin inhibits the reaction [FNDC5 protein modified form inhibits the reaction [Doxorubicin results in decreased phosphorylation of PRKAA1 protein]] (PMID 37499777)
- [FNDC5 protein modified form co-treated with Doxorubicin] affects the localization of NFE2L2 protein (PMID 37499777)
- FNDC5 protein modified form inhibits the reaction [Doxorubicin results in decreased expression of and results in decreased activity of SOD2 protein] (PMID 37499777)
- FNDC5 protein modified form inhibits the reaction [Doxorubicin results in decreased expression of GCLC mRNA] (PMID 37499777)
- FNDC5 protein modified form inhibits the reaction [Doxorubicin results in decreased expression of GCLM mRNA] (PMID 37499777)
- FNDC5 protein modified form inhibits the reaction [Doxorubicin results in decreased expression of GPX1 mRNA] (PMID 37499777)
- FNDC5 protein modified form inhibits the reaction [Doxorubicin results in decreased expression of HMOX1 mRNA] (PMID 37499777)
- FNDC5 protein modified form inhibits the reaction [Doxorubicin results in decreased expression of MFN1 protein] (PMID 37499777)
- FNDC5 protein modified form inhibits the reaction [Doxorubicin results in decreased expression of MFN2 protein] (PMID 37499777)
- FNDC5 protein modified form inhibits the reaction [Doxorubicin results in decreased expression of NQO1 mRNA] (PMID 37499777)
- FNDC5 protein modified form inhibits the reaction [Doxorubicin results in decreased expression of OPA1 protein] (PMID 37499777)
- FNDC5 protein modified form inhibits the reaction [Doxorubicin results in decreased expression of SOD2 mRNA] (PMID 37499777)
- FNDC5 protein modified form inhibits the reaction [Doxorubicin results in decreased phosphorylation of NFE2L2 protein] (PMID 37499777)
- FNDC5 protein modified form inhibits the reaction [Doxorubicin results in decreased phosphorylation of PRKAA1 protein] (PMID 37499777)
- NFE2L2 protein promotes the reaction [FNDC5 protein modified form inhibits the reaction [Doxorubicin results in decreased expression of GCLC mRNA]] (PMID 37499777)
- NFE2L2 protein promotes the reaction [FNDC5 protein modified form inhibits the reaction [Doxorubicin results in decreased expression of GCLM mRNA]] (PMID 37499777)
- NFE2L2 protein promotes the reaction [FNDC5 protein modified form inhibits the reaction [Doxorubicin results in decreased expression of GPX1 mRNA]] (PMID 37499777)
- NFE2L2 protein promotes the reaction [FNDC5 protein modified form inhibits the reaction [Doxorubicin results in decreased expression of HMOX1 mRNA]] (PMID 37499777)
- NFE2L2 protein promotes the reaction [FNDC5 protein modified form inhibits the reaction [Doxorubicin results in decreased expression of MFN1 protein]] (PMID 37499777)
- NFE2L2 protein promotes the reaction [FNDC5 protein modified form inhibits the reaction [Doxorubicin results in decreased expression of MFN2 protein]] (PMID 37499777)
- NFE2L2 protein promotes the reaction [FNDC5 protein modified form inhibits the reaction [Doxorubicin results in decreased expression of NQO1 mRNA]] (PMID 37499777)
- NFE2L2 protein promotes the reaction [FNDC5 protein modified form inhibits the reaction [Doxorubicin results in decreased expression of OPA1 protein]] (PMID 37499777)
- NFE2L2 protein promotes the reaction [FNDC5 protein modified form inhibits the reaction [Doxorubicin results in decreased expression of SOD2 mRNA]] (PMID 37499777)
- 5-amino-7-(cyclohexylamino)-1-ethyl-6-fluoro-4-oxo-1,4-dihydroquinoline-3-carboxylic acid inhibits the reaction [Doxorubicin results in increased phosphorylation of FOXO1 protein] (PMID 32075913)
- empagliflozin inhibits the reaction [Doxorubicin results in increased phosphorylation of FOXO1 protein] (PMID 39426736)
- FOXO1 protein affects the reaction [Doxorubicin results in increased cleavage of PARP1 protein] (PMID 32075913)
- FOXO1 protein affects the susceptibility to Doxorubicin (PMID 32075913)
- Roscovitine inhibits the reaction [Doxorubicin results in increased phosphorylation of FOXO1 protein] (PMID 32075913)
- tannic acid inhibits the reaction [Doxorubicin results in increased expression of FOXO1 mRNA] (PMID 35987278)
- Acetylcysteine inhibits the reaction [Doxorubicin results in decreased expression of FOXO3 protein] (PMID 34358621)
- Phosphocreatine inhibits the reaction [Doxorubicin results in decreased expression of FOXO3 protein] (PMID 34358621)
- tannic acid inhibits the reaction [Doxorubicin results in decreased expression of FOXO3 mRNA] (PMID 35987278)
- Doxorubicin promotes the reaction [SHC1 protein binds to FOXO3A protein] (PMID 26318906)
- Doxorubicin results in increased expression of and results in decreased phosphorylation of and affects the localization of FOXO3A protein (PMID 26318906)
- Propolis inhibits the reaction [Doxorubicin results in decreased expression of FSHB protein] (PMID 24593989)
- protosappanin A inhibits the reaction [Doxorubicin results in decreased expression of FTH1 protein] (PMID 38984448)
- Melatonin inhibits the reaction [Doxorubicin results in increased expression of FUNDC1 protein] (PMID 35093381)
- Verteporfin inhibits the reaction [Melatonin inhibits the reaction [Doxorubicin results in increased expression of FUNDC1 protein]] (PMID 35093381)
- YAP1 protein affects the reaction [Melatonin inhibits the reaction [Doxorubicin results in increased expression of FUNDC1 protein]] (PMID 35093381)
- GATA4 protein results in decreased susceptibility to Doxorubicin (PMID 22532871)
- celastrol inhibits the reaction [Doxorubicin results in decreased expression of GCLC mRNA] (PMID 30588110)
- celastrol inhibits the reaction [Doxorubicin results in decreased expression of GCLC protein] (PMID 30588110)
- Doxorubicin promotes the reaction [RTKI cpd results in decreased expression of GCLC protein] (PMID 18371937)
- celastrol inhibits the reaction [Doxorubicin results in decreased expression of GCLM mRNA] (PMID 30588110)
- galangin inhibits the reaction [Doxorubicin results in increased expression of GFAP protein] (PMID 35843304)
- [Lisinopril co-treated with GH1 protein] inhibits the reaction [Doxorubicin results in decreased expression of TIMP1 protein] (PMID 20051877)
- [Lisinopril co-treated with GH1 protein] inhibits the reaction [Doxorubicin results in increased expression of MMP2 protein] (PMID 20051877)
- [Lisinopril co-treated with GH1 protein] inhibits the reaction [Doxorubicin results in increased expression of NOS2 mRNA] (PMID 20051877)
- GHRL protein inhibits the reaction [Doxorubicin results in decreased expression of SOD2 protein] (PMID 18400355)
- GHRL protein inhibits the reaction [Doxorubicin results in decreased expression of TNF protein] (PMID 18400355)
- GHRL protein promotes the reaction [Doxorubicin results in increased localization of and results in increased activity of RELA protein] (PMID 18400355)
- Quercetin inhibits the reaction [Doxorubicin results in increased expression of GJA1 protein] (PMID 29474904)
- geraniol inhibits the reaction [Doxorubicin results in increased activity of GOT1 protein] (PMID 34343525)
- chloroquine diphosphate promotes the reaction [Doxorubicin inhibits the reaction [Thioacetamide results in increased activity of GPT protein]] (PMID 29133031)
- Doxorubicin inhibits the reaction [Thioacetamide results in increased activity of GPT protein] (PMID 29133031)
- geraniol inhibits the reaction [Doxorubicin results in increased activity of GPT protein] (PMID 34343525)
- Luteolin inhibits the reaction [Doxorubicin results in increased activity of GPT protein] (PMID 33827303)
- morin inhibits the reaction [Doxorubicin results in increased activity of GPT protein] (PMID 31100273)
- GPX1 protein inhibits the reaction [Doxorubicin affects the localization of NFATC3 protein] (PMID 15799720)
- Probucol inhibits the reaction [Doxorubicin results in decreased expression of GPX1 protein] (PMID 7805190)
- Quercetin inhibits the reaction [Doxorubicin results in decreased activity of GPX1 protein] (PMID 30636491)
- SIRT6 protein inhibits the reaction [Doxorubicin results in decreased expression of GPX1 mRNA] (PMID 34713381)
- tannic acid inhibits the reaction [Doxorubicin results in decreased expression of GPX1 mRNA] (PMID 35987278)
- Melatonin inhibits the reaction [Doxorubicin results in decreased expression of GPX4 protein] (PMID 35093381)
- protosappanin A inhibits the reaction [Doxorubicin results in decreased expression of GPX4 protein] (PMID 38984448)
- SIRT1 protein affects the reaction [Doxorubicin results in decreased expression of GPX4 protein] (PMID 37030624)
- SIRT1 protein affects the reaction [Doxorubicin results in increased expression of GPX4 mRNA] (PMID 37030624)
- Verteporfin inhibits the reaction [Melatonin inhibits the reaction [Doxorubicin results in decreased expression of GPX4 protein]] (PMID 35093381)
- GRK2 promotes the reaction [Doxorubicin results in decreased expression of SOD2 protein] (PMID 39914624)
- Chitosan analog inhibits the reaction [Doxorubicin results in decreased expression of GSR mRNA] (PMID 30928397)
- NRG1 protein alternative form inhibits the reaction [Doxorubicin results in decreased expression of GSR mRNA] (PMID 17005195)
- Plant Extracts inhibits the reaction [Doxorubicin results in decreased activity of GSR protein] (PMID 20146931)
- Metformin inhibits the reaction [Doxorubicin results in increased expression of GSTA1 mRNA] (PMID 22666520)
- tannic acid inhibits the reaction [Doxorubicin results in decreased expression of GSTA5 mRNA] (PMID 35987278)
- [Doxorubicin results in increased expression of NFE2L2 protein] which results in increased expression of GSTP1 mRNA (PMID 24211725)
- GSTP1 protein results in decreased susceptibility to Doxorubicin (PMID 11455017)
- 4,4'-(1,2-dimethyl-1,2-ethanediyl)bis-2,6-piperazinedione inhibits the reaction [Doxorubicin results in increased expression of H2AX protein] (PMID 17875725)
